Proposed roles of semaphorin III–neuropilin-1 signaling during regeneration of the primary olfactory pathway
Evidence for a Role of the Chemorepellent Semaphorin III and Its Receptor Neuropilin-1 in the Regeneration of Primary Olfactory Axons. R. Jeroen Pasterkamp, et al. J Neurosci. 1998 Dec 1;18(23):9962-9976. PMC6793295, Fig. 8

Proposed roles of semaphorin III–neuropilin-1 signaling during regeneration of the primary olfactory pathway. Scheme showing the intact (right) and lesioned (left, bulbectomy) olfactory system. The results show a complementary localization of sema III and its receptor neuropilin-1 in both the intact and regenerating adult olfactory system. We propose that sema III secreted by pial cells and second-order olfactory neurons of the intact olfactory system helps to confine continuously ingrowing neuropilin-1-positive olfactory axons to the olfactory nerve and glomerular layers, thereby determining the gross pattern of innervation of the olfactory bulb. After injury to the primary olfactory pathway, sema III-positive non-neuronal cells in the lesion site are present in close proximity to neuropilin-1-positive regenerating axons. Interestingly, the differential spatiotemporal expression of sema III after bulbectomy compared with axotomy appears to correlate to the regenerative potential displayed after these two types of lesions. The robust expression of sema III in scar tissue after bulbectomy and the failure of olfactory axons expressing the sema III receptor neuropilin-1 to regenerate across this scar suggests that the presence of semaphorins, i.e., sema III, in CNS scar tissue contributes to the regenerative failure of the injured CNS.

Possible Homo sapiens genes, matched automatically to the figure's text: GAP43, OMP, RPS4X
